A compound

[Properties]
  Formula: C17H25N3O12
  Exact mass: 463.1438
  Mol weight: 463.39

[Pathways]
  Biosynthesis of various siderophores (map00975)
  Metabolic pathways (map01100)
  Biosynthesis of secondary metabolites (map01110)

[Modules]
  Achromobactin biosynthesis, serine + citrate => achromobactin (M01058)

Name of this compound: alpha-Ketoglutaryl-diaminobutyryl-citryl-ethanolamine
KEGG compound C23086

[Cross-references]
  PubChem: 520621128
